Possible Homo sapiens genes, matched automatically to the figure's text: SPTLC1, SPTLC2, TCF23, DPP6, CERS1, GLI3

Caption: Sphingolipid biosynthetic pathway in yeast. DHS: dihydrosphingosine, PHS: phytosphingosine, IPC: inositolphosphorylceramide, MIPC: mannose inositolphosphorylceramide, M(IP)2C: mannose di(inositolphosphoryl)ceramide, ER, endoplasmic reticulum. Yeast genes required for the individual enzymatic steps are shown.
Paper: Lip1p: a novel subunit of acyl-CoA ceramide synthase. Béatrice Vallée, et al. EMBO J. 2005 Feb 23;24(4):730-741. PMC549621, Figure 1
Pathway figure: Sphingolipid biosynthetic pathway in yeast
